microRNA: hsa-miR-4487
Species: Mus musculus
Database: miRTarBase
Content: experimentally tested microRNA to target interactions; genes are those of the organism named

Weak evidence from HITS-CLIP聽, PMID 24038734 (2):
Igfbp4, Fut1
